Reaction: 2,4-Dimethylphenylglyoxal (MNXM164084) + NADPH (MNXM738702) = 2,4-Dimethylbenzoyl methanol (MNXM165615) + NADP(+) (MNXM5)
Not balanced or not checked.
Compounds:
- 2,4-Dimethylphenylglyoxal (MNXM164084; sabiorkM:25832)
- NADPH (MNXM738702; chebi:57783), C21H26N7O17P3, charge -4, SMILES NC(=O)C1=CN([C@@H]2O[C@H](COP(=O)([O-])OP(=O)([O-])OC[C@H]3O[C@@H](N4C=NC5=C4N=CN=C5N)[C@H](OP(=O)([O-])[O-])[C@@H]3O)[C@@H](O)[C@H]2O)C=CC1
- 2,4-Dimethylbenzoyl methanol (MNXM165615; sabiorkM:25833)
- NADP(+) (MNXM5; chebi:58349), C21H25N7O17P3, charge -3, SMILES NC(=O)C1=CC=C[N+]([C@@H]2O[C@H](COP(=O)([O-])OP(=O)([O-])OC[C@H]3O[C@@H](N4C=NC5=C4N=CN=C5N)[C@H](OP(=O)([O-])[O-])[C@@H]3O)[C@@H](O)[C@H]2O)=C1

The same reaction in each source database:
- SABIO-RK: H+ + NADPH + 2,4-Dimethylphenylglyoxal = NADP+ + 2,4-Dimethylbenzoyl methanol

Names: aldose reductase
EC numbers: 1.1.1.21 (aldose reductase)
Source identifiers: SABIO-RK 10795
MetaNetX MNXR130049
